Pathway figure: Pharmacological targets of ErbB2 signaling pathway in Her2-enriched subtype
Paper: Pathway-Based Drug Repositioning for Breast Cancer Molecular Subtypes. Raúl A. Mejía-Pedroza, et al. Front Pharmacol. 2018;9:905. PMC6104565, F5
Text mining of the figure suggests these Homo sapiens genes: EGF, CBL, AR, CRK, BTC, JUN, HBEGF, MYC, SHE, GRB2, NRG2, MTOR, BAD, NRG3, NRG4

Caption: Pharmacological targets of ErbB2 signaling pathway in Her2-enriched subtype. The figure shows the five differentially expressed pharmacological targets (more than those currently exploited in the clinic) obtained with our approach.
